Fumarates
Homo sapiens, Comparative Toxicogenomics Database, MeSH D005650

Interactions in context:
- Fumarates promotes the reaction [SLC22A7 protein results in increased uptake of estrone sulfate] (PMID 15901346)
